Automatic matches of the figure's words to Homo sapiens gene names (unchecked): SRC, MTOR, CCND1, BCL2, MYC

Caption: Illustration of JAK/STAT signaling pathway that inspires effective therapeutic targets in lymphoma. JAK/STAT pathway is a key mediator of cytokine signaling in both physiological and pathological conditions. Upon binding cytokines, basally inactive JAKs engaged to cytokine receptors are phosphorylated and thereby phosphorylate STATs. After being dimerization, phosphorylated STATs translocate from cytoplasm to nucleus and then bind to specific targeted genes. In turn, this pathway is negatively regulated by SOCS and CIS. The inhibitors targeting JAKs, STATs, or ILs are being expected to show expected treatment efficacy in some lymphomas. JAK, Janus kinase; STAT, signal transducer and activator of transcription; SHP, Src homology region 2 domain-containing phosphatase; SOCS, suppressor of cytokine signaling; CIS, cytokine-inducible SH2-containing protein; PI3K, phosphoinositide-3-kinase; AKT, v-akt murine thymoma viral oncogene homolog1; mTOR, mechanistic target of Rapamycin; ERK, extracellular signal-regulated kinase; CCND1, cyclin D1; VEGF, vascular endothelial growth factor.
Paper: Oncogenic Signaling Pathways and Pathway-Based Therapeutic Biomarkers in Lymphoid Malignancies. Ruifang Sun, et al. Crit Rev Oncog. ;22(5-6):527-557. PMC5961736, F2
Pathway figure: Illustration of JAK/STAT signaling pathway that inspires effective therapeutic targets in lymphoma
